SynGO synapse annotation of Frmpd4
Organism: Rattus norvegicus
Type: Gene Ontology causal activity model
Rationale: Fig.4: "Dendritic spine density is regulated by Preso overexpression and dominant-negative inhibition" Fig.5: "Preso knockdown decreases the number of dendritic spines and excitatory synapses" Fig.6: "Preso knockdown decreases excitatory synaptic transmission" Fig.7: "Preso interacts with βPix and increases spine density in a manner requiring the PDZ and FERM domains" - Note: betaPix is a known regulator of actin dynamics in the synapse Fig.8: "Knockdown or inhibition of Preso reduces F-actin levels in dendritic spines". Experimental description: - "Cultured hippocampal neurons were prepared from embryonic day 18 rat brain." - Overexpressed FRMPD4; preso is of human species: "For Flag-tagged Preso expression constructs, the following regions of human Preso (KIAA0316) were subcloned into p3xFLAG-CMV7.1 (Sigma)"

Annotated activities:
1. activity of Frmpd4 [PMID 19118189]
   part of: postsynaptic actin cytoskeleton organization (occurs in glutamatergic synapse (part of hippocampal formation)) [PMID 19118189]

Gene products: Frmpd4